Candidate Homo sapiens genes, from OCR of the figure and alias matching: AZIN1, SLC22A16, ADI1, PAOX, SRM, SLC3A2, SAT1, AMD1, SMS, SMOX
Candidate Mus musculus genes, from OCR of the figure and alias matching: Azin1, Slc22a16, Adi1, Paox, Srm, Slc3a2, Sat1, Amd1, Sms, Smox

Caption: This pathway involves three major arms: biosynthesis (blue), which can further sub-divided into: (1) the methionine salvage pathway; (2) the ODC-Antizyme axis; and (3) the “biosynthetic core”; as well as (4) polyamine catabolism (red) and (5) polyamine transport (green).
Paper: COUPLING OF THE POLYAMINE AND IRON METABOLISM PATHWAYS IN THE REGULATION OF PROLIFERATION: MECHANISTIC LINKS TO ALTERATIONS IN KEY POLYAMINE BIOSYNTHETIC AND CATABOLIC ENZYMES. Darius J. R. Lane, et al. Biochim Biophys Acta Mol Basis Dis. 2018 Sep;1864(9 Pt B):2793-2813. PMC6487307, F1
Pathway figure: Polyamine metabolic pathway
